Mtb infection leads to the activation of NLRP3 and NLRC4 inflammasomes causing pyroptosis, while the Mtb PtpB protein inhibits this process
Cell death pathways in response to Mycobacterium tuberculosis and other mycobacterial infections. Md Atik Faysal, et al. Infect Immun. 2025 Oct;93(10). PMC12519786, F4

Mtb infection leads to the activation of NLRP3 and NLRC4 inflammasomes causing pyroptosis, while the Mtb PtpB protein inhibits this process. The black (canonical pathway) or green (noncanonical pathway) pointed head arrows indicate activating processes, while red blunt head arrows indicate inhibition. Generated by Biorender.com

Possible Homo sapiens genes, matched automatically to the figure's text: NLRP3, NLRC4, GSDMD, IL1B
